MNXR170221: reaction in the MetaNetX namespace

Reaction: 5-methylcytidine(34) in mitochondrial tRNA(Met) + 2 2-oxoglutarate + 2 O2 = 5-formylcytidine(34) in mitochondrial tRNA(Met) + 2 CO2 + 2 succinate + H2O
Not balanced or not checked.
Compounds:
- 5-methylcytidine(34) in mitochondrial tRNA(Met) (MNXM1090742; rheaG:13808)
- 2-oxoglutarate (MNXM1368744; chebi:16810), C5H4O5, charge -2, SMILES O=C([O-])CCC(=O)C(=O)[O-]
- O2 (MNXM735438; chebi:15379), O2, charge 0, SMILES O=O
- 5-formylcytidine(34) in mitochondrial tRNA(Met) (MNXM1090743; rheaG:13809)
- CO2 (MNXM13; chebi:16526), CO2, charge 0, SMILES O=C=O
- succinate (MNXM25; chebi:30031), C4H4O4, charge -2, SMILES O=C([O-])CCC(=O)[O-]
- H2O (WATER; mnx:WATER), H2O, charge 0, SMILES [H]O[H]

The same reaction in each source database:
- Rhea 54144: 5-methylcytidine(34) in mitochondrial tRNA(Met) + 2 2-oxoglutarate + 2 O2 = 5-formylcytidine(34) in mitochondrial tRNA(Met) + 2 succinate + 2 CO2 + H2O
